Proposed crosstalk between the Nrf2-ARE pathway, HMGB1 and DNA damage response (DDR)
Concerted action of Nrf2-ARE pathway, MRN complex, HMGB1 and inflammatory cytokines - Implication in modification of radiation damage. Anuranjani, et al. Redox Biol. 2014;2:832-846. PMC4085347, F7

Proposed crosstalk between the Nrf2-ARE pathway, HMGB1 and DNA damage response (DDR). The increase in oxidative stress causes multiple effects such as inflammation, DNA damage, and immunosuppression. The Nrf2-ARE pathway regulates time kinetics of HMGB1 level. The modification of oxidative stress by Nrf2-ARE also influences DDR. The MRN complex activated as a part of DDR may further augment p53. Under oxidative stress conditions the p21 interacts with Neh2 domain of Nrf2. During DDR, MRN complex activates p53, which in turn interacts with p21. The direct evidence of p21 mediated interaction of Nrf2 and MRN is lacking. The interaction of Nrf2 with p53-Chk2 is also not clear from the available literature.
